Possible Drosophila melanogaster genes, matched automatically to the figure's text: AGO2, mt:tRNA:Ala-TGC, rp

Caption: A model describing how tsRNAs suppress translation of specific targets and global mRNAs. (A) An overview of the experimental treatments of S2 cells and sequencing workflow in the study. (B) tsRNAs preferentially target RPs and IEFs via antisense pairing to regulate the global translational activities. (1) AGO2 bound the tsRNAs cleaved from tRNAs, and those tsRNAs specifically bind to the mRNAs with partial complementarity and inhibit their translation. (2) Translation of some RPs and IEFs is repressed by tsRNAs, which in turn suppresses the global translational activities. Under starvation, translational repression is also regulated by mTOR pathway via 5′TOP genes, and some of the tsRNA targets are overlapping with the 5′TOP genes (in green).
Paper: Drosophila tsRNAs preferentially suppress general translation machinery via antisense pairing and participate in cellular starvation response. Shiqi Luo, et al. Nucleic Acids Res. 2018 Jun 1;46(10):5250-5268. PMC6007262, F7
Pathway figure: A model describing how tsRNAs suppress translation of specific targets and global mRNAs
